Organism: Escherichia coli K-12 MG1655
EC: 3.2.1.199
Location: Cytoplasmic
General function: Involved in catalytic activity
Specific function: Exhibits hydrolysis activity against alpha-glucosyl fluoride, although natural substrates, such as alpha-glucobioses are scarcely hydrolyzed

## Reactions
Sucrose + Water <=> D-Fructose + D-Glucose
Sucrose + Water <=> beta-D-Fructose + alpha-D-Glucose

## Metabolites
alpha-D-Glucose; D-Fructose; D-Glucose; D-Maltose; Sucrose; Water

## Gene Ontology
Function: catalytic activity; hydrolase activity; hydrolase activity, acting on glycosyl bonds; hydrolase activity, hydrolyzing O-glycosyl compounds
Process: carbohydrate metabolic process; metabolic process; primary metabolic process

## References
PMID 9278503, PMID 16738553, PMID 15294295, PMID 8346018

Protein: Alpha-glucosidase yihQ (yihQ, b3878, UniProt P32138)